Pathway figure: Geminivirus–Host Interactions: Action and Reaction in Receptor-Mediated Antiviral Immunity
Paper: Geminivirus–Host Interactions: Action and Reaction in Receptor-Mediated Antiviral Immunity. Marco Aurélio Ferreira, et al. Viruses. 2021 May;13(5):840. PMC8148220, F3

Caption: Receptor-mediated innate immunity against geminiviruses and counterdefensive viral activities: Like any other plant virus, geminiviruses are obligate intracellular parasites delivered into the cytoplasm of plant cells by the insect vector. The viral particle unpacking is likely to occur in the cytoplasm. Then, viral (v) CP-bound ssDNA is directed to the nucleus where v-ssDNA is converted to v-dsDNA to replicate the viral genome via the rolling circle mechanism and for transcribing the viral genes. The geminivirus infection both induces and suppresses the plant innate immunity. Geminivirus-derived nucleic acids may act as a viral PAMP to induce the dimerization of a yet-to-be-identified PRR with its coreceptor SERK1 to initiate the PTI signaling pathway. SERK1 has been shown to be required for viral PTI elicited by dsRNA, but no direct evidence exists for its participation in geminiviral PTI. FLS2 may function as a geminiviral PRR because C4 acts as a virulence effector by binding to FLS2 and inhibiting early PTI responses. Likewise, the betasatellite βC1 virulence effector affects the MAPKinase cascade. In a resistant Phaseolus vulgaris genotype to bean dwarf mosaic virus (BDMV), NSP acts as an avirulence factor; it is recognized by an unknown intracellular receptor and activates HR, cell death, and ETI-like responses. A typical NLR intracellular receptor of ETI (TYNBS1) confers resistance to TYLCV, yet the cognate geminivirus avirulence factor is unknown. Rep has been shown to induce ROS and SA-mediated defenses. As virulence effectors, C4 and C2 counter ETI activation by suppressing HR and cell death. C4 also inhibits SA-mediated defenses. The question marks indicate either events not well clarified or unknown. Solid line arrows describe experimentally demonstrated events and dotted line arrows denote genetically implicated events. See for the designations of the viral proteins. The figure was created with BioRender 101 (BioRender.com; https://biorender.com/, accessed on 1 April 2021).
